malaoxon
Phlebotomus papatasi, Comparative Toxicogenomics Database, MeSH C100082

Malaoxon results in decreased activity of protein:
- ACHE (PMID 23379291)
